Butanoate metabolism in Lacticaseibacillus casei
Subsystem of Koduru2022 - Lactobacillus casei subsp. casei ATCC 393 (BioModels MODEL2210190001), a genome-scale metabolic model of Lacticaseibacillus casei. It holds 10 reactions and 11 genes.

1. 3-methylbutanol dehydrogenase, EC 1.1.1.1
   3-methylbutanal + H+ + NADH <-> 3-methylbutanol + NAD+  (cytoplasm)
   Genes: COBRAProtein34 or COBRAProtein33

2. 2-aceto-2-hydroxybutanoate synthase, EC 2.2.1.6
   2-Oxobutanoate + H+ + Pyruvate -> (S)-2-Aceto-2-hydroxybutanoate + CO2  (cytoplasm)
   Genes: COBRAProtein53

3. 2 methylbutanoyl p acyl kinase, EC 2.7.2.1
   2 methylbutanoyl p + ADP -> 2-methyl butanoic acid + ATP  (cytoplasm)
   Genes: COBRAProtein54

4. isovaleryl p acyl kinase, EC 2.7.2.1
   ADP + Isovaleryl phosphate -> 3-methylbutanoic acid + ATP  (cytoplasm)
   Genes: COBRAProtein54

5. isobutyryl p acyl kinase, EC 2.7.2.1
   ADP + isobutyryl_phosphate -> 2-methylpropanoic acid + ATP  (cytoplasm)
   Genes: COBRAProtein54

6. acetolactate decarboxylase, EC 4.1.1.5
   (S)-2-Acetolactate + H+ -> (R)-Acetoin + CO2  (cytoplasm)
   Genes: COBRAProtein56

7. acetoin dehydrogenase complex, E1 component, beta subunit, EC 2.3.1.190
   (R)-Acetoin + CoA + NAD+ -> Acetaldehyde + Acetyl-CoA + H+ + NADH  (cytoplasm)
   Genes: COBRAProtein58 and COBRAProtein57 and COBRAProtein59 and COBRAProtein60

8. acetoin dehydrogenase, EC 1.1.1.303
   (R)-Acetoin + NAD+ <-> Diacetyl + H+ + NADH  (cytoplasm)
   Genes: COBRAProtein591

9. alcohol dehydrogenase (2-Methylbutanol), EC 1.1.1.1
   2-methylbutanol + NAD+ <-> 2-Methylbutanal + H+ + NADH  (cytoplasm)
   Genes: COBRAProtein44

10. butyraldehyde:NAD+ oxidoreductase (CoA-acetylating), EC 1.2.1.10
   Butanoyl-CoA + H+ + NADH <-> Butanal + CoA + NAD+  (cytoplasm)
   Genes: COBRAProtein44